Receptor-Mediated NETosis on Neutrophils
Receptor-Mediated NETosis on Neutrophils. Tao Chen, et al. Front Immunol. 2021;12:775267. PMC8600110, F1

Overview of NETosis. Trigger factors, such as pathogenic microorganisms, ICs, HMGB1, oxLDL, H2O2, and mtDNA, induce NOX-NETosis. In response to different stimuli, neutrophils participate in a response through their surface receptors, including Toll-like receptors (TLRs); C-type lectin receptors (CLRs); complement receptors (CRs); Fc receptors (FcRs); chemokine receptors (CXCRs); NOD-like receptors (NOD1/2); transient receptor potential melastatin 2 (TRPM2); and protease activated receptor-2 (PAR-2), initiating p38 mitogen-activated protein kinase (MAPK) signaling and producing ROS, which activate MPO, NE and PAD4. Afterward, activated NE and MPO are transferred to the nucleus to promote further unfolding of chromatin, thereby destroying the nuclear membrane. However, in the NOX-independent NETosis pathway, unopsonized C. albicans yeast interacts with CLRs (Dectin 2) and SARS-CoV-2 bonds with angiotensin converting enzyme 2 (ACE2) and transmembrane protease serine 2 (TMPRSS2) to activate PAD4, which can lead to histone citrullination and participate in chromatin decondensation. Subsequently, chromatin is released into the cytoplasm, where it is decorated with granules and cytoplasmic proteins. However, for some other microorganisms (M. agalatiae, SS2, M. bovis, A. actinomycetemcomitans, A. viscosus, SARS-CoV-2), IL-8, PSGL-1 and anti-β2GPI/β2GPI, it is still unclear whether the specific mechanism of NET formation requires ROS.

Possible Homo sapiens genes, matched automatically to the figure's text: HMGB1, TLR8, TLR9, TLR7, TLR2, TLR6, TLR4, NLRP3, NOD2, MPO, SYK, CXCR1, ACE2, TRPM2, TMPRSS2
Possible Mus musculus genes, matched automatically to the figure's text: Hmgb1, Tlr8, Tlr9, Tlr7, Tlr2, Tlr6, Tlr4, Nlrp3, Nod2, pma, Mpo, Padis4, Scr, Syk, Fcr, Cxcr1, Ace2, Trpm2, Tmprss2
